Methylglyoxal degradation in Tolumonas auensis (strain DSM 9187 / NBRC 110442 / TA 4)

Class: Secondary metabolite metabolism

Sub-pathway: (R)-lactate from methylglyoxal
Step 2 of 2: Hydroxyacylglutathione hydrolase, gene gloB (Tola_0909), UniProt C4LC58, EC 3.1.2.6
  an S-(2-hydroxyacyl)glutathione + H2O = a 2-hydroxy carboxylate + glutathione + H(+) [RHEA:21864]
  Cofactors: Zn(2+)
  Function: Thiolesterase that catalyzes the hydrolysis of S-D-lactoyl-glutathione to form glutathione and D-lactic acid.
  Evidence for the pathway: by sequence model
